A lipid-related gene of Danio rerio (LIPID MAPS Proteome Database).

Together, these records describe sestd1, SEC14 and spectrin domains 1 (Danio rerio).